Reaction: ADP-L-glycero-beta-D-manno-heptose (MNXM1108522) + L-alpha-D-Hep-(1->5)-[alpha-Kdo-(2->4)]-alpha-Kdo-(2->6)-lipid A (E. coli) (MNXM2680) = heptosyl-heptosyl-kdo2-lipidA (MNXM1363946) + H(+) (MNXM1) + ADP (MNXM40333)
Mass and charge balanced.

The same reaction in each source database:
- ModelSEED: ADP-L-glycero-D-manno-heptose + heptosyl-kdo2-lipidA = ADP + heptosyl-heptosyl-kdo2-lipidA

Names: RXN0-5061.c; heptosyltransferase II (LPS core synthesis)
EC numbers: 2.-.-.-
Source identifiers: ModelSEED rxn08711
MetaNetX MNXR198483
